Relations of Homo sapiens PDHA1 in PathBank, through Pathway Commons
These relations were computed from reaction records, so a cited paper may support only one of the underlying steps.

PDHA1 catalyses a step that follows the step catalysed by ACAA2 [PMID 3174635, 4721607, 7649996, 7775433, 7923814, 8241273 and 13 more]; ACAT1 [PMID 676035, 3174635, 9045657, 12372595, 16049940, 16436377 and 2 more]; ACAT2; AGXT; ALDH2; GCAT [PMID 2263504, 10712613, 12372595, 16436377]; GLYAT [PMID 657530, 931988, 3174635, 3705620, 3707752, 7802672 and 7 more]; GPT; GPT2 [PMID 11863375, 12651851, 19360321, 21908116]; HADHA [PMID 3174635, 9045657, 16049940, 19737925]; HADHB [PMID 3174635, 7649996, 7775433, 7923814, 9045657, 9469587 and 12 more]; HMGCS2 [PMID 3174635, 7893153, 9045657, 11479731, 12372595, 16049940 and 1 more].
PDHA1 catalyses a step that precedes the step catalysed by ACAA2 [PMID 3174635, 4721607, 7649996, 7775433, 7923814, 8241273 and 13 more]; ACAT1 [PMID 676035, 3174635, 9045657, 12372595, 16049940, 16436377 and 2 more]; ACAT2; GCAT [PMID 10712613, 12372595, 16436377]; HADHA; HADHB [PMID 7649996, 7775433, 7923814, 9469587, 9568246, 9819701 and 8 more]; HMGCS2 [PMID 3174635, 7893153, 9045657, 11479731, 12372595, 16049940 and 1 more].